polybrominated dihydroxylated diphenyl ethers biosynthesis (MetaCyc pathway; reactions matched in BKMS-react)

- chorismate lyase (EC 4.1.3.40) [Escherichia coli K-12 ubiC]: chorismate = 4-hydroxybenzoate + pyruvate
   note: UbiC; natural substrates
   ids: KEGG R01302; MetaCyc CHORPYRLY-RXN; SABIO-RK 1517; BRENDA BR48792
-  (EC 1.14.19.M18): 3,5-dibromocatechol + dioxygen + reduced ferredoxin [iron-sulfur] cluster + H+ = 3-bromo-5-(2,4-dibromo-6-hydroxyphenoxy)benzene-1,2-diol + H2O + oxidized ferredoxin [iron-sulfur] cluster + bromide
   note: natural substrates, generic, protein
   ids: MetaCyc RXN-19115
-  (EC 1.14.19.M18): 3,5-dibromocatechol + dioxygen + reduced ferredoxin [iron-sulfur] cluster + H+ = 5-bromo-3-(2,4-dibromo-6-hydroxyphenoxy)benzene-1,2-diol + H2O + oxidized ferredoxin [iron-sulfur] cluster + bromide
   note: natural substrates, generic, protein
   ids: MetaCyc RXN-19116
-  (EC 1.14.19.M18): 3,5-dibromocatechol + dioxygen + reduced ferredoxin [iron-sulfur] cluster + H+ = 5-bromo-3-(3,5-dibromo-2-hydroxyphenoxy)benzene-1,2-diol + H2O + oxidized ferredoxin [iron-sulfur] cluster + bromide
   note: natural substrates, generic, protein
   ids: MetaCyc RXN-19117
-  (EC 1.14.19.M18): 3,5-dibromocatechol + dioxygen + reduced ferredoxin [iron-sulfur] cluster + H+ = 3-bromo-5-(3,5-dibromo-2-hydroxyphenoxy)benzene-1,2-diol + H2O + oxidized ferredoxin [iron-sulfur] cluster + bromide
   note: natural substrates, generic, protein
   ids: MetaCyc RXN-19118
- 4-hydroxybenzoate 3-monooxygenase (EC 1.14.13.2); 4-hydroxybenzoate 3-monooxygenase [NAD(P)H] (EC 1.14.13.33): 4-hydroxybenzoate + NADPH + H+ + O2 = 3,4-dihydroxybenzoate + NADP+ + H2O
   note: NADH (ec 1.14.13.33, see R1296); natural substrates
   ids: KEGG R01298; MetaCyc 1.14.13.33-RXN,4-HYDROXYBENZOATE-3-MONOOXYGENASE-RXN; BRENDA BR36759
- 4-hydroxybenzoate brominase (decarboxylating) (EC 1.14.19.55); no enzyme assigned: 3,4-dihydroxybenzoate + NADPH + bromide + O2 + H+ = 3-bromo-4,5-dihydroxybenzoate + NADP+ + 2 H2O
   note: natural substrates
   ids: MetaCyc RXN-19112; BRENDA BR52355
- no enzyme assigned; 4-hydroxybenzoate brominase (decarboxylating) (EC 1.14.19.55): 3-bromo-4,5-dihydroxybenzoate + NADPH + bromide + O2 + H+ = 3,5-dibromobenzene-1,2-diol + NADP+ + CO2 + 2 H2O
   note: natural substrates
   ids: MetaCyc RXN-19113; BRENDA BR52356
Gene names in square brackets are Swiss-Prot proteins with that EC number.